Pathway figure: Ligand-specific signalling complexes at the µ opioid receptor
Paper: Ligand-directed signalling within the opioid receptor family. Amynah A Pradhan, et al. Br J Pharmacol. 2012 Nov;167(5):960-969. PMC3492979, F1
Possible Homo sapiens genes, matched automatically to the figure's text: AIMP2, GNAO1, GNAI1, GNAI2, GNAI3, GNAT1, GNAT2, GNAT3, GNAZ, GNAS, GNAL, GNAQ, GNA11, GNA14, GNA15, GNA12, GNA13, GRK2, GRK1, GRK4, GRK5, GRK6, GRK7, GRK3, PRRT2, PRKCA, PRKCB, PRKCD, PRKCE, PRKCG, PRKCH, PRKCI, PRKCQ, PRKCZ, PRKD3, CRK, MAPK14, MAPK1, GRAP2, AHSA1, POLDIP2, MAPK11, MAPK12, MAPK13, MAPK8, MAPK9, MAPK10, SGSM3

Caption: Ligand-specific signalling complexes at the µ opioid receptor. Treatment with morphine or DAMGO elicits differential signalling and trafficking of the µ opioid receptor. Activation of the µ opioid receptor by the low-internalizing agonist morphine is thought to result in receptor desensitization via a β-arrestin and PKC-dependent pathway. In contrast, the high-internalizing agonist DAMGO desensitizes the receptor in a GRK2-dependent manner and recruits P38 MAPK, which appears to be critical for µ opioid receptor desensitization and internalization. Such differences could feasibly be explained by different receptor conformations that allow similar G-protein activation but different kinase recruitment and hence desensitization. Further work is needed to explain how these ligand-specific complexes relate to tolerance.
